Burn wound healing
Organism: Sus scrofa. WikiPathways WP5058.
Classified as: fibroblast; endothelial cell; cell-extracellular matrix signaling pathway; keratinocyte; macrophage

This pathway is part of a systematic review on currently known molecular players in burn wound healing in mammals.


Also drawn, without a connecting line: FGFR2; CXCL2; MMP9; BMP5; ARG1; TIMP1; ITIH5; CTSS; AIM1 (CRYBG1); MAPKAPK2; EPHA4; CLU; CLDN1; PLAU; HPCA (HPCAL1); PLAUR; TRDN; THBS1; TYRO3; HMOX1; VAV3; IGF1; SLCO3A1; CXCR4; ANKH; PDE1C; GADD45A; S100A8; SPP1; TLR2; USP34; TNC

Members (32): TIMP1, MMP9, ITIH5, CRYBG1, TYRO3, ANKH, ARG1, CTSS, SLCO3A1, PLAUR, IGF1, CLDN1, FGFR2, USP34, CXCL2, TRDN, BMP5, CLU, VAV3, HMOX1, THBS1, CXCR4, PDE1C, HPCAL1, MAPKAPK2, SPP1, GADD45A, TLR2, PLAU, EPHA4, TNC, S100A8

Diagram labels: Up-& Down- regulated Genes; Downregulated Genes; Upregulated Genes
Literature for components:
- TIMP1: PMID 8077700
- MMP9: PMID 8077700
- ITIH5: PMID 19694609
- AIM1 (CRYBG1): PMID 19694609
- TYRO3: PMID 19694609
- ANKH: PMID 19694609
- ARG1: PMID 19694609
- CTSS: PMID 19694609
- SLCO3A1: PMID 19694609
- PLAUR: PMID 19694609
- IGF1: PMID 19694609
- CLDN1: PMID 19694609
- FGFR2: PMID 19694609
- USP34: PMID 19694609
- CXCL2: PMID 19694609
- TRDN: PMID 19694609
- BMP5: PMID 19694609
- CLU: PMID 19694609
- VAV3: PMID 19694609
- HMOX1: PMID 19694609
- THBS1: PMID 19694609
- CXCR4: PMID 19694609
- PDE1C: PMID 19694609
- HPCA (HPCAL1): PMID 19694609
- MAPKAPK2: PMID 19694609
- SPP1: PMID 19694609
- GADD45A: PMID 19694609
- TLR2: PMID 19694609
- PLAU: PMID 19694609
- EPHA4: PMID 19694609
- TNC: PMID 19694609
- S100A8: PMID 19694609
References:
- Stricklin GP et al. . PMID 8077700
- Price JA et al. . PMID 19694609